Kinase: ALDOA (aldolase, fructose-bisphosphate A)
Organism: Oryctolagus cuniculus
Source: PhosphoSitePlus kinase-substrate dataset
Notation: residue and position, then seven residues on each side, with modifiable residues in lower case

Substrates (1):
- ALDOA (aldolase, fructose-bisphosphate A): H362 ESLFISNhAY_____ in Glycolytic (in vitro)
